iE2348C_1286: Glycolysis/Gluconeogenesis
Organism: Escherichia coli O127:H6 str. E2348/69
22 reactions and 31 genes.

1. Enolase, EC 4.2.1.11
   D-Glycerate 2-phosphate <=> H2O + Phosphoenolpyruvate  (cytosol)
   Genes: E2348C_RS16340

2. Pyruvate kinase, EC 2.7.1.40
   ADP + H+ + Phosphoenolpyruvate => ATP + Pyruvate  (cytosol)
   Genes: E2348C_RS10585 or E2348C_RS09420

3. Pyruvate dehydrogenase, EC 1.8.1.4, 1.2.1.51, 1.2.4.1, 2.3.1.12
   CoA + NAD+ + Pyruvate => Acetyl-CoA + CO2 + NADH  (cytosol)
   Genes: E2348C_RS00605 and aceF [E2348C_RS00610] and E2348C_RS00615

4. Phosphoenolpyruvate synthase, EC 2.7.9.2
   ATP + H2O + Pyruvate => AMP + 2 H+ + Phosphoenolpyruvate + Phosphate  (cytosol)
   Genes: E2348C_RS09555

5. Glucose-1-phosphatase, EC 3.1.3.10
   D-Glucose 1-phosphate + H2O => D-Glucose + Phosphate  (periplasm)
   Genes: E2348C_RS05570

6. Phosphoglycerate mutase, EC 5.4.2.1, 5.4.2.11, 5.4.2.12
   D-Glycerate 2-phosphate <=> 3-Phospho-D-glycerate  (cytosol)
   Genes: E2348C_RS20715 or gpmA [E2348C_RS03395]

7. Phosphoglycerate kinase, EC 2.7.2.3
   3-Phospho-D-glycerate + ATP <=> 3-Phospho-D-glyceroyl phosphate + ADP  (cytosol)
   Genes: E2348C_RS17020

8. Glyceraldehyde-3-phosphate dehydrogenase, EC 1.2.1.12, 1.2.1.59
   Glyceraldehyde 3-phosphate + NAD+ + Phosphate <=> 3-Phospho-D-glyceroyl phosphate + H+ + NADH  (cytosol)
   Genes: E2348C_RS10180

9. Fructose 6-phosphate aldolase, EC 4.1.2
   D-Fructose 6-phosphate <=> Dihydroxyacetone + Glyceraldehyde 3-phosphate  (cytosol)
   Genes: E2348C_RS04160 or E2348C_RS22880

10. Fructose-bisphosphate aldolase, EC 4.1.2.13
   D-Fructose 1,6-bisphosphate <=> Dihydroxyacetone phosphate + Glyceraldehyde 3-phosphate  (cytosol)
   Genes: E2348C_RS12005 or E2348C_RS10150 or E2348C_RS17015

11. Triose-phosphate isomerase, EC 5.3.1.1
   Dihydroxyacetone phosphate <=> Glyceraldehyde 3-phosphate  (cytosol)
   Genes: E2348C_RS22690

12. Fructose-bisphosphatase, EC 3.1.3.11
   D-Fructose 1,6-bisphosphate + H2O => D-Fructose 6-phosphate + Phosphate  (cytosol)
   Genes: E2348C_RS22720 or E2348C_RS24535 or E2348C_RS17065

13. Phosphofructokinase, EC 2.7.1.11
   ATP + D-Fructose 6-phosphate => ADP + D-Fructose 1,6-bisphosphate + H+  (cytosol)
   Genes: E2348C_RS22675 or E2348C_RS09895

14. Glucose-6-phosphate isomerase, EC 5.3.1.9
   D-Glucose 6-phosphate <=> D-Fructose 6-phosphate  (cytosol)
   Genes: E2348C_RS23370

15. Glycogen debranching enzyme (bglycogen -> glycogen), EC 2.4.1.18
   Branching glycogen => Glycogen  (cytosol)
   Genes: E2348C_RS19730

16. 1,4-alpha-glucan branching enzyme (glycogen -> bglycogen), EC 2.4.1.18
   Glycogen => Branching glycogen  (cytosol)
   Genes: E2348C_RS19735

17. Glycogen phosphorylase, EC 2.4.1.1
   Branching glycogen + Phosphate => D-Glucose 1-phosphate  (cytosol)
   Genes: E2348C_RS19655

18. Glucose-1-phosphate adenylyltransferase, EC 2.7.7.27
   ATP + D-Glucose 1-phosphate + H+ => ADPglucose + Diphosphate  (cytosol)
   Genes: E2348C_RS19725

19. Glycogen synthase (ADPGlc), EC 2.4.1.21
   ADPglucose => ADP + Glycogen + H+  (cytosol)
   Genes: E2348C_RS19720

20. Glycogen phosphorylase
   Glycogen + Phosphate => D-Glucose 1-phosphate  (cytosol)
   Genes: E2348C_RS19655

21. Glucose-6-phosphate phosphatase, EC 3.1.3.9, 3.1.3.58
   D-Glucose 6-phosphate + H2O => D-Glucose + Phosphate  (cytosol)
   Genes: E2348C_RS04145

22. Hexokinase (D-glucose:ATP), EC 2.7.1.1, 2.7.1.2
   ATP + D-Glucose => ADP + D-Glucose 6-phosphate + H+  (cytosol)
   Genes: E2348C_RS13825